LRFN4
Organism: Homo sapiens
Protein name: Leucine-rich repeat and fibronectin type-III domain-containing protein 4

Ligands in cell-cell communication lists:
1. PTPRD (Receptor-type tyrosine-protein phosphatase delta): listed by Cellinker (via LIANA); most lists have ligand and receptor the other way round
2. PTPRF (Receptor-type tyrosine-protein phosphatase F): listed by Cellinker (via LIANA); most lists have ligand and receptor the other way round
3. PTPRS (Receptor-type tyrosine-protein phosphatase S): listed by Cellinker (via LIANA); most lists have ligand and receptor the other way round